VMA9 (SGD:S000028508)
Organism: Saccharomyces cerevisiae S288C
Type: Gene Ontology causal activity model

Annotated activities:
- VMA9 has ATPase-coupled ion transmembrane transporter activity [PMID 14970230]
- VMA9 acts in vacuolar acidification [PMID 14970230]
- VMA9 acts in transmembrane transport [PMID 14970230]
- VMA9 acts in protein-containing complex assembly (output vacuolar proton-transporting V-type ATPase, V0 domain) [PMID 16569636]
- VMA9 acts in cell wall mannoprotein biosynthetic process [PMID 14734024]
Other statements:
- VMA9 (located in fungal-type vacuole membrane) [PMID 14970230]
- VMA9 (part of vacuolar proton-transporting V-type ATPase, V0 domain) [PMID 14970230]